Reaction: malonyl-CoA (MNXM1106093) + S-Substituted-L-Cysteines (MNXM681270) = an N-malonyl-L-cysteine-S-conjugate (MNXM19711) + CoA (MNXM727276)
Not balanced or not checked.
Compounds:
- malonyl-CoA (MNXM1106093; chebi:57384), C24H33N7O19P3S, charge -5, SMILES CC(C)(COP(=O)([O-])OP(=O)([O-])OC[C@H]1O[C@@H](N2C=NC3=C2N=CN=C3N)[C@H](O)[C@@H]1OP(=O)([O-])[O-])[C@@H](O)C(=O)NCCC(=O)NCCSC(=O)CC(=O)[O-]
- S-Substituted-L-Cysteines (MNXM681270; seedM:cpd28141), C3H6NO2S*, charge 0, SMILES [*]SC[C@H]([NH3+])C(=O)[O-]
- an N-malonyl-L-cysteine-S-conjugate (MNXM19711; metacycM:N-Malonyl-L-Cysteine-S-Conjugate), C6H6NO5S*, charge -2, SMILES [*]SC[C@H](NC(=O)CC(=O)[O-])C(=O)[O-]
- CoA (MNXM727276; chebi:57287), C21H32N7O16P3S, charge -4, SMILES CC(C)(COP(=O)([O-])OP(=O)([O-])OC[C@H]1O[C@@H](N2C=NC3=C2N=CN=C3N)[C@H](O)[C@@H]1OP(=O)([O-])[O-])[C@@H](O)C(=O)NCCC(=O)NCCS

The same reaction in each source database:
- ModelSEED: Malonyl-CoA + S-Substituted-L-Cysteines = CoA + H+ + N-Malonyl-L-Cysteine-S-Conjugate

Names: RXN-12534.c
EC numbers: 2.3.1.-
Source identifiers: ModelSEED rxn22978
MetaNetX MNXR176443
